Text mining of the figure suggests these Homo sapiens genes: HK2, ARR3

Caption: V. anguillarum quorum-sensing phosphorelay model. Solid lines with arrows and bars indicate activation and repression of gene expression, respectively. Solid lines with double arrowheads indicate the transfer of phosphoryl groups from one protein to another. Details of the model are given in the Introduction and Discussion. In this study, a model is presented suggesting that the phosphotransferase VanU phosphorylates two response regulators: one response regulator, VanO, activates Qrr sRNA expression, repressing VanT expression, and a second, predicted response regulator (RR-2) is hypothesized to repress Qrr sRNA expression, activating VanT expression. The RR-2 is predicted to be phosphorylated via a histidine kinase (HK-2) of an independent two-component pathway. Abbreviations: OM, outer membrane; IM, inner membrane.
Paper: The phosphotransferase VanU represses expression of four qrr genes antagonizing VanO-mediated quorum-sensing regulation in Vibrio anguillarum. Barbara Weber, et al. Microbiology. 2011 Dec;157(Pt 12):3324-3339. PMC3352281, F1
Pathway figure: The phosphotransferase VanU represses expression of four qrr genes antagonizing VanO-mediated quorum-sensing regulation in Vibrio anguillarum
